Reaction: a 1,2-diacyl-sn-glycero-3-phospho-(1D-myo-inositol 4-phosphate) + phosphate = a 1,2-diacyl-sn-glycero-3-phospho-(1D-myo-inositol-4,5-bisphosphate) + H2O
Mass and charge balanced.
Compounds:
- a 1,2-diacyl-sn-glycero-3-phospho-(1D-myo-inositol 4-phosphate) (MNXM1105931; chebi:58178), C11H15O16P2*2, charge -3, SMILES [*]C(=O)OC[C@H](COP(=O)([O-])O[C@H]1[C@H](O)[C@@H](O)[C@H](OP(=O)([O-])[O-])[C@@H](O)[C@H]1O)OC([*])=O
- phosphate (MNXM9; chebi:43474), HO4P, charge -2, SMILES [H]OP(=O)([O-])[O-]
- a 1,2-diacyl-sn-glycero-3-phospho-(1D-myo-inositol-4,5-bisphosphate) (MNXM1364195; chebi:58456), C11H14O19P3*2, charge -5, SMILES [*]C(=O)OC[C@H](COP(=O)([O-])O[C@@H]1[C@H](O)[C@H](O)[C@@H](OP(=O)([O-])[O-])[C@H](OP(=O)([O-])[O-])[C@H]1O)OC([*])=O
- H2O (WATER; mnx:WATER), H2O, charge 0, SMILES [H]O[H]

The same reaction in each source database:
- Rhea: a 1,2-diacyl-sn-glycero-3-phospho-(1D-myo-inositol-4,5-bisphosphate) + H2O = a 1,2-diacyl-sn-glycero-3-phospho-(1D-myo-inositol 4-phosphate) + phosphate

Names: phosphoinositide 5-phosphatase
EC numbers: 3.1.3.36 (phosphoinositide 5-phosphatase)
Source identifiers: Rhea 22764
MetaNetX MNXR189811
